30S ribosomal protein S4 (rpsD, PA4239)

Organism: Pseudomonas aeruginosa PAO1
Location: Outer Membrane Vesicle
General function: cellular protein metabolic process, translation
Specific function: structural constituent of ribosome, RNA binding, rRNA binding